Mnt: innate immunity interactions
Curated in InnateDB. Organism: Mus musculus.

- Irf8 interacts with Mnt (physical association; Mnt dna). chromatin immunoprecipitation array, macrophage, ascites, PMID 21731497